15-Deoxy-d-12,14-PGJ2
Organism: Mus musculus

Receptors in cell-cell communication lists:
Pparg (Peroxisome proliferator-activated receptor gamma): listed by MEBOCOST; metabolite nuclear receptor; PMID 20615454